WDR6 (WD repeat domain 6)
Signalling relations curated in SPIKE. Organism: Homo sapiens.

Interacts with: G2E3 (IP) [PMID 16189514]; CDC42EP4 (IP) [PMID 16189514]